Molecular pathogenesis of spinal and bulbar muscular atrophy (SBMA) and potential risk of prostate cancer associated with altered polyglutamine (polyQ) chain length in the androgen receptor (AR)
BRCA2-Associated Prostate Cancer in a Patient With Spinal and Bulbar Muscular Atrophy. Vincenza Conteduca, et al. JCO Precis Oncol. 2018;2:PO.18.00115. PMC6317373, F3

Molecular pathogenesis of spinal and bulbar muscular atrophy (SBMA) and potential risk of prostate cancer associated with altered polyglutamine (polyQ) chain length in the androgen receptor (AR). The AR contains a C-terminal ligand-binding domain (LBD), a central DNA-binding domain (DBD) that attaches to androgen-responsive target genes, and an N-terminal domain (NTD) that influences transcription efficiency. The AR gene is composed of eight exons and is located on the X chromosome at q11-q12. Exon 1 of the AR gene contains a polymorphic sequence of CAG repeats, which usually varies in number up to 40 (normal), and encodes polyglutamine stretches of AR transactivation domain. Under normal conditions, the AR first interacts with its ligand dihydrotestosterone (DHT) and then migrates to the cell nucleus, where it interacts with specific DNA sequences inducing transcription of androgen target genes, including KLK3 (prostate-specific antigen [PSA]) and other genes. Polyglutamine AR (polyQ-AR) also migrates to the nucleus after binding with testosterone, and once it is in the nucleus, it can no longer interact properly with AR target genes. Alteration of this pathway results in abnormal transcription and protein production by several genes, which may therefore lose their physiologic function. At the same time, pathologic accumulations of mutated AR can induce toxicity and neurodegeneration. Damage to motor neurons can result both from cell-autonomous and non–cell-autonomous toxic processes, the latter arising in other cell types such as skeletal muscle cells. These cells are highly androgen sensitive and may alter several physiologic pathways after interactions with mutated polyQ-AR. Primary muscle dysfunction can modify motor neuron trophism, thereby participating in neurodegeneration. Thus, muscle dysfunction seems to result from both the primary muscle pathology and neurogenic atrophy, with the two mechanisms likely acting together to determine the disease phenotype. DDR, DNA defect repair; LH, luteinizing hormone; LHRH, LH-releasing hormone; LHRH-R, LHRH receptor; N, number of CAG repeats; NED, neuroendocrine differentiation; PolyQ-AR, polyglutamine AR; PSA, prostate specific antigen; 5α-R, 5α-reductase.
